Mercuric Chloride
Mesocricetus auratus, Comparative Toxicogenomics Database, MeSH D008627

Mercuric Chloride results in increased activity of protein:
- CASP3, PARP1 (PMID 20006636)

Mercuric Chloride results in decreased secretion of protein:
- INS (PMID 20006636)

Interactions in context:
- Acetylcysteine inhibits the reaction [Mercuric Chloride results in decreased secretion of INS protein] (PMID 20006636)
